(Glycerophosphate)n
KEGG compound C02768
Also called: (Glycerophosphate)n+1; Poly(glycerol phosphate)

Properties
- Formula: C3H9O6P(C3H7O5P)n

Comment
- Generic compound in reaction hierarchy

Cross-references
- PubChem: 5723
- ChEBI: 15943 229852
